Automatic matches of the figure's words to Homo sapiens gene names (unchecked): SDS, TSLP, IL33, CD4, EOS, NPS, RNASEH1, TXNIP, CGAS, AHR
Automatic matches of the figure's words to Mus musculus gene names (unchecked): Sds, Tslp, Il33, Cd4, Nps, Rnaseh1, H1, Ps, Txnip, Cgas, Ahr

Caption: Other exposures. (A) Left, Alcohol ethoxylates (nonionic surfactants present in dishwasher rinse aid) disrupt tight junctions and induce proinflammatory mediators in gut epithelial cells. Right, Toothpaste component. SDS promotes esophageal epithelial hyperplasia; epithelial IL-33 induction; and CD4+ T cell, eosinophil (Eos), and neutrophil (Neu) infiltration—pathology with some similarities to human eosinophilic esophagitis (EoE). (B) Left, Inhaled PVC NPs are engulfed by airway macrophages, in which they reduce expression of RNase H, leading to accumulation of R loops, then activation of cGAS-STING pathway, culminating in cytokine production and ultimately exacerbation of AHR and remodeling in model of allergen-induced asthma. Right, Inhaled CuO nanoparticles (NPRs) and polystyrene (PS) MPs induce death in lung epithelial cells via TXNIP and STING, respectively. Epithelial death is linked to neutrophilic exacerbation of allergen-induced asthma (CuO NPRs) and lung fibrosis (PS MPs)
Paper: Update on environmental determinants of allergic diseases. Naina Monga, et al. J Allergy Clin Immunol. 2026 Aug;158(2). PMC13257695, F3
Pathway figure: Other exposures
